2-heptanoyl-sn-glycero-3-phosphocholine (cpd37842) in ModelSEED biochemistry

formula C15H32NO7P, charge 0; SMILES CCCCCCC(=O)O[C@H](CO)COP(=O)([O-])OCC[N+](C)(C)C; InChIKey XHIJUZNRGPLVKF-CQSZACIVSA-N

Synonyms: (2R)-2-(heptanoyloxy)-3-hydroxypropyl 2-(trimethylazaniumyl)ethyl phosphate; 2-heptanoyl-sn-lysophosphatidylcholine; LPC(0:0/7:0); lysophosphatidylcholine 0:0/7:0

ChEBI 138266

Formed in:
- 1,2-diheptanoyl-sn-glycero-3-phosphocholine + all-trans-retinol--[retinol-binding protein] <=> 2-heptanoyl-sn-glycero-3-phosphocholine + all-trans-retinyl heptanoate + apo--[retinol-binding protein] (rxn53870)
Consumed in:
- 1,2-dihexanoyl-sn-glycero-3-phosphoethanolamine + 2-heptanoyl-sn-glycero-3-phosphocholine <=> 1-hexanoyl-2-heptanoyl-sn-glycero-3-phosphocholine + hexanoyl-sn-glycero-3-phosphoethanolamine (rxn53719)